A biochemical reaction

Equation:
ATP + Caldesmon <=> ADP + Caldesmon phosphate

Compounds:
  ATP (C00002, C10H16N5O13P3)
  ADP (C00008, C10H15N5O10P2)
  Caldesmon (C00759)
  Caldesmon phosphate (C01022)

Substrate-product pairs:
  ATP / ADP (RC00002)

Name of this reaction: ATP:caldesmon phosphotransferase (Ca2+/calmodulin-dependent)
KEGG reaction R02884

Enzymes:
  Ca2+/calmodulin-dependent protein kinase (EC 2.7.11.17)
